# N-Methyltyramine + S-Adenosyl-L-methionine <=> Hordenine + S-Adenosyl-L-homocysteine
KEGG reaction R03943

Equation:
N-Methyltyramine + S-Adenosyl-L-methionine <=> Hordenine + S-Adenosyl-L-homocysteine

Compounds:
  S-Adenosyl-L-methionine (C00019, C15H22N6O5S)
  S-Adenosyl-L-homocysteine (C00021, C14H20N6O5S)
  N-Methyltyramine (C02442, C9H13NO)
  Hordenine (C06199, C10H15NO)

Substrate-product pairs:
  S-Adenosyl-L-methionine / S-Adenosyl-L-homocysteine (RC00003)
  N-Methyltyramine / Hordenine (RC00181)

Pathways:
  Tyrosine metabolism (map00350)
  Metabolic pathways (map01100)

Enzymes:
  (EC 2.1.1.-)
